A mathematical model (Eukaryota)

Compartments: compartment (size 1)

Species
- AlB: symbol x1; initial 0; UniProt P02768 ALB; KEGG C00486
- BC: symbol x2; initial 0; CHEBI:33839; CHEBI:27594; KEGG C00486
- AlCn: symbol x3; initial 0; CHEBI:33839; CHEBI:27594; UniProt P02768 ALB
- AlB2: symbol x4; initial 0; UniProt P02768 ALB; KEGG C00486
- Al: symbol x5; initial 0.461539; UniProt P02768 ALB
- B: symbol x6; initial 0.175439; CHEBI:16990; KEGG C00486
- C: symbol x7; initial 1.174; CHEBI:33839; CHEBI:27594
- A0: initial 0.461539; fixed; UniProt P02768 ALB
- B0: initial 0.175439; fixed; CHEBI:16990; KEGG C00486
- C0: initial 1.174; fixed; CHEBI:27594; CHEBI:33839

Rules and equations
- x5 = A0 - x1 - x3 - x4
- x6 = B0 - x1 - x2 - 2 * x4
- x7 = C0 - x2 - n * x3
- d(x1)/dt = K_AlB * k3 * x5 * x6 - K_AlB2 * k4 * x1 * x6 - k3 * x1 - k9 * x1 * x7^(n + 1) + k4 * x4 + k10 * x4 * x7
- d(x2)/dt = k6 * x7 * x6 - k8 * x2 + k9 * x1 * x7^(n + 1) + k10 * x4 * x7
- d(x3)/dt = k5 * x7^n * x5 - k7 * x3 + k9 * x1 * x7^(n + 1)
- d(x4)/dt = K_AlB2 * k4 * x1 * x6 - k4 * x4 - k10 * x4 * x7

Parameters
k1 = 0.484; k2 = 0.07958; k3 = 5.095e-06; k4 = 2.656e-05; k5 = 0.005489; k6 = 3.226e-07; k7 = 0.00301; k8 = 1.011e-07; k9 = 0.01685; k10 = 0.1325; K_AlB = 95000; K_AlB2 = 3000
n = 1

This is Nikolaev2005_AlbuminBilirubinAdsorption (BioModels BIOMD0000000291).

Organism: Eukaryota
Publication: PMID 16307060
Annotated as: GO:0006789, KEGG ko00860

This a model from the article:
Mathematical model of binding of albumin-bilirubin complex to the surface of carbon pyropolymer.
Nikolaev AV, Rozhilo YA, Starozhilova TK, Sarnatskaya VV, Yushko LA, Mikhailovskii SV, Kholodov AS, Lobanov AI. Bull Exp Biol Med2005 Sep;140(3):365-9. 16307060,
Abstract:
We proposed a mathematical model and estimated the parameters of adsorption of albumin-bilirubin complex to the surface of carbon pyropolymer. Design data corresponded to the results of experimental studies. Our findings indicate that modeling of this process should take into account fractal properties of the surface of carbon pyropolymer.